tnnt3a (ZFIN:ZDB-GENE-000322-3)
GO-CAM causal activity model. Organism: Danio rerio.

Annotated activities:
- tnnt3a acts causally upstream of or within myofibril assembly [PMID 21245197]
- tnnt3a acts causally upstream of or within sarcomere organization [PMID 21245197]